Category: CD34(+) hematopoietic progenitor cells
Organism: Homo sapiens
Source: UniProt tissue, tissue

Members (2):
1. PIWIL1, TM9SF4